Mechanistic models of AS
Airway stenosis: classification, pathogenesis, and clinical management. Pengwei Zhao, et al. MedComm (2020). 2025 Feb;6(2). PMC11769711, F4

Mechanistic models of AS. Fibrosis is a core process that can be affected by other factors to accelerate or slow down the onset of AS, which is caused by abnormal fibroblasts synthesizing excessive ECM, Some ECM components, such as Fbln1c, CCN2, POSTN, MMP, have been found to affect the occurrence and development of AS. In terms of inflammation, inflammation‐related signaling pathways and several immune cells and their secreted cytokines can affect fibrosis. Metabolic reprogramming contributes to AS altering fibroblast metabolic characteristics and metabolites, and targeted metabolic drugs have curative effects. Genetic characteristics of AS, and the identified functional SNPs. EMT can produce fibroblasts and myofibroblasts, accompanied by a decrease in epithelial markers and an increase in mesenchymal markers and transcription factors. Microbial species associated with AS were identified by sequencing. Other factors, such as epigenetic modifications, hypoxia, autophagy, and cell cycle participate in the development and progress of AS. Many preclinical treatments have been developed based on these mechanisms and can be divided into drug therapy, gene therapy, stem cell therapy, growth factor therapy protein therapy, and photodynamic therapy

Automatic matches of the figure's words to Homo sapiens gene names (unchecked): NLRP3, MYD88, MMP1, CCN2, POSTN, CDH1
